# (S)-Limonene
KEGG compound C00521
Also called: (-)-Limonene; (4S)-1-Methyl-4-(prop-1-en-2-yl)cyclohexene; (-)-(S)-Limonene; (-)-(4S)-Limonene

Properties:
- Formula: C10H16
- Exact mass: 136.1252
- Mol weight: 136.23

Reactions:
- Geranyl diphosphate <=> (S)-Limonene + Diphosphate (R02013, EC 4.2.3.16)
- (S)-Limonene + Oxygen + [Reduced NADPH---hemoprotein reductase] <=> (-)-trans-Carveol + [Oxidized NADPH---hemoprotein reductase] + H2O (R02468, EC 1.14.14.51)
- (S)-Limonene + [Reduced NADPH---hemoprotein reductase] + Oxygen <=> (-)-trans-Isopiperitenol + [Oxidized NADPH---hemoprotein reductase] + H2O (R02469, EC 1.14.14.99)
- (S)-Limonene + [Reduced NADPH---hemoprotein reductase] + Oxygen <=> (-)-Perillyl alcohol + [Oxidized NADPH---hemoprotein reductase] + H2O (R02470, EC 1.14.14.52)
- (S)-Limonene + NADH + H+ + Oxygen <=> (4S)-Limonene-1,2-epoxide + NAD+ + H2O (R09385, EC 1.14.13.107)
- (S)-Limonene + NADPH + Oxygen + H+ <=> (4S)-Limonene-1,2-epoxide + NADP+ + H2O (R09389, EC 1.14.13.107)
- (S)-Limonene + H2O + Acceptor <=> (-)-Perillyl alcohol + Reduced acceptor (R12591, EC 1.17.99.8)

Pathways:
- Monoterpenoid biosynthesis (map00902)
- Limonene and pinene degradation (map00903)
- Biosynthesis of terpenoids and steroids (map01062)
- Metabolic pathways (map01100)
- Biosynthesis of secondary metabolites (map01110)
- Microbial metabolism in diverse environments (map01120)

Classification:
- Lipids > PR  Prenol lipids > PR01 Isoprenoids > PR0102 C10 isoprenoids (monoterpenes) > PR010209 Menthane monoterpenoids
- Phytochemical compounds > Terpenoids > Monoterpenoids (C10) > Cyclic monoterpenes
- Secondary metabolites in pathway maps [br08011.html] > Biosynthetic pathways and modules of secondary metabolites

Cross-references:
- CAS: 5989-54-8
- PubChem: 3804
- LIPIDMAPS: LMPR0102090002
- KNApSAcK: C00000803
- PDB-CCD: 9IU[PDBj]
- NIKKAJI: J85.992C
